Myricitrin (cpd06997) in ModelSEED biochemistry

formula C21H19O12, charge -1, mass 464.0; SMILES C[C@@H]1O[C@@H](Oc2c(-c3cc(O)c(O)c(O)c3)oc3cc([O-])cc(O)c3c2=O)[C@H](O)[C@H](O)[C@H]1O; InChIKey DCYOADKBABEMIQ-OWMUPTOHSA-M

Synonyms: Myricetin 3-O-rhamnoside; myricetin 3-O-alpha-L-rhamnoside; myricitrin anion

KEGG C10108; ChEBI 144432

Formed in:
- UDP-L-rhamnose + Myricetin => UDP + H+ + Myricitrin (rxn54995)
Consumed in:
- UDP-glucose + Myricitrin <=> UDP + H+ + myricetin 3-O-[beta-D-glucosyl-(1->2)-alpha-L-rhamnoside] (rxn54996)